Compound: N-Acetylanthranilate
KEGG compound C06332
Also called: 2-(Acetylamino)-benzoic acid; N-Acetylanthranilic acid

Properties
* Formula: C9H9NO3
* Exact mass: 179.0582
* Mol weight: 179.17

Reactions
* 2-Methylquinoline-3,4-diol + Oxygen <=> N-Acetylanthranilate + CO (R05155, EC 1.13.11.48)
* 3-Hydroxy-2-methyl-1H-quinolin-4-one + Oxygen <=> N-Acetylanthranilate + CO (R05720, EC 1.13.11.48)
* N-Acetylanthranilate + L-Aspartate <=> Peganine (R08478)

Pathways
* Biosynthesis of various alkaloids (map00996)
* Biosynthesis of alkaloids derived from shikimate pathway (map01063)

Cross-references
* CAS: 89-52-1
* PubChem: 8568
* ChEBI: 165203 16803 36555
* PDB-CCD: ZZ8[PDBj]
* J-GLOBAL: J60.455K
